Pathway: oleoresin biosynthesis
Organism: Abies grandis (Grand fir) (Pinus grandis)

Class: Terpene metabolism

Member: Bifunctional abietadiene synthase, chloroplastic, gene AS, UniProt Q38710, EC 4.2.3.18, 4.2.3.132, 5.5.1.12
  (2E,6E,10E)-geranylgeranyl diphosphate = (+)-copalyl diphosphate [RHEA:24316] PMID:10814381, PMID:11112547
  (+)-copalyl diphosphate = abieta-7,13-diene + diphosphate [RHEA:13873] PMID:10814381, PMID:11112547
  (+)-copalyl diphosphate = neoabietadiene + diphosphate [RHEA:33987] PMID:10814381, PMID:11112547
  Cofactors: Mg(2+), K(+)
  Regulation: Not inhibited by 13-cyclopropylidene or 16-methylidenegeranylgeranyl diphosphate. The copalyl diphosphate synthase activity is not susceptible to magnesium-dependent inhibition.
  Location: Plastid, chloroplast
  Function: Involved in defensive oleoresin formation in conifers in response to insect attack or other injury. Involved in diterpene (C20) olefins biosynthesis. Bifunctional enzyme that catalyzes two sequential cyclizations of geranylgeranyl diphosphate (GGPP) to abietadiene. The copalyl diphosphate (CPP) intermediate diffuses freely between the 2 active sites in the enzyme. Changes in reaction pH, but not salt concentration, influence the relative proportion of the major products of the enzyme, abitadiene, levopimaradiene and neoabitadiene.
Member: Alpha-bisabolene synthase, gene ag1, UniProt O81086, EC 4.2.3.38
  (2E,6E)-farnesyl diphosphate = (E,R)-alpha-bisabolene + diphosphate [RHEA:25436] PMID:22153510, PMID:9618485
  Cofactors: Mg(2+), Mn(2+), K(+)
  Location: Cytoplasm
  Evidence for the pathway: curator inference
Member: Limonene synthase, chloroplastic, gene ag10, UniProt O22340, EC 4.2.3.16
  (2E)-geranyl diphosphate = (4S)-limonene + diphosphate [RHEA:12869]
  Cofactors: Mg(2+), Mn(2+), K(+)
  Location: Plastid, chloroplast
Member: Limonene/alpha-pinene synthase, chloroplastic, gene ag11, UniProt Q9M7C9, EC 4.2.3.119, 4.2.3.16
  (2E)-geranyl diphosphate = (4S)-limonene + diphosphate [RHEA:12869] PMID:10441373
  (2E)-geranyl diphosphate = (1S,5S)-alpha-pinene + diphosphate [RHEA:25488] PMID:10441373
  Cofactors: Mg(2+), Mn(2+), K(+)
  Location: Plastid, chloroplast
Member: Myrcene synthase, chloroplastic, gene ag2, UniProt O24474, EC 4.2.3.15
  (2E)-geranyl diphosphate = beta-myrcene + diphosphate [RHEA:16965]
  Cofactors: Mg(2+), Mn(2+), K(+)
  Location: Plastid, chloroplast
Member: Pinene synthase, chloroplastic, gene ag3, UniProt O24475, EC 4.2.3.119, 4.2.3.120
  (2E)-geranyl diphosphate = (1S,5S)-alpha-pinene + diphosphate [RHEA:25488] PMID:9268308
  (2E)-geranyl diphosphate = (1S,5S)-beta-pinene + diphosphate [RHEA:25496] PMID:9268308
  Cofactors: Mg(2+), Mn(2+), K(+)
  Location: Plastid, chloroplast
Member: Delta-selinene synthase, gene ag4, UniProt O64404, EC 4.2.3.71, 4.2.3.76
  (2E,6E)-farnesyl diphosphate = (1E,4E)-germacrene B + diphosphate [RHEA:25444] PMID:9442047
  (2E,6E)-farnesyl diphosphate = (+)-delta-selinene + diphosphate [RHEA:30423] PMID:9442047
  (2E,6E)-farnesyl diphosphate = (+)-guaia-6,9-diene + diphosphate [RHEA:25448] PMID:9442047
  Cofactors: Mg(2+), K(+)
  Location: Cytoplasm
Member: Gamma-humulene synthase, gene ag5, UniProt O64405, EC 4.2.3.56
  (2E,6E)-farnesyl diphosphate = gamma-humulene + diphosphate [RHEA:25456] PMID:9442047
  (2E,6E)-farnesyl diphosphate = sibirene + diphosphate [RHEA:25460] PMID:9442047
  (2E,6E)-farnesyl diphosphate = longifolene + diphosphate [RHEA:25464] PMID:9442047
  (2E,6E)-farnesyl diphosphate = beta-himachalene + diphosphate [RHEA:25468] PMID:9442047
  (2E,6E)-farnesyl diphosphate = gamma-himachalene + diphosphate [RHEA:25472] PMID:9442047
  (2E,6E)-farnesyl diphosphate = alpha-himachalene + diphosphate [RHEA:25476] PMID:9442047
  Cofactors: Mg(2+), K(+)
  Location: Cytoplasm
Member: Camphene synthase, chloroplastic, gene ag6, UniProt Q948Z0, EC 4.2.3.117
  (2E)-geranyl diphosphate = (1S,4R)-camphene + diphosphate [RHEA:25484] PMID:10441373
  Cofactors: Mg(2+), Mn(2+), K(+)
  Location: Plastid, chloroplast
  Function: Involved in defensive oleoresin formation in conifers in response to insect attack or other injury. Involved in monoterpene (C10) olefins biosynthesis.
Member: Beta-phellandrene synthase, chloroplastic, gene ag8, UniProt Q9M7D1, EC 4.2.3.52
  (2E)-geranyl diphosphate = (-)-beta-phellandrene + diphosphate [RHEA:25492] PMID:10441373
  Cofactors: Mg(2+), Mn(2+), K(+)
  Location: Plastid, chloroplast
  Function: Converts geranyl diphosphate to four products with (-)-(4S)-beta-phellandrene (52%) as the major olefin, and lesser amounts of (-)-(1S,5S)-beta-pinene (34%), (-)-1S,5S-alpha-pinene (8.5%), and (-)-(4S)-limonene (6%). Involved in defensive oleoresin formation in conifers in response to insect attack or other injury. Involved in monoterpene (C10) olefins biosynthesis.
Member: Terpinolene synthase, chloroplastic, gene ag9, UniProt Q9M7D0, EC 4.2.3.113
  (2E)-geranyl diphosphate = terpinolene + diphosphate [RHEA:25500] PMID:10441373
  Cofactors: Mg(2+), Mn(2+), K(+)
  Location: Plastid, chloroplast
  Function: Involved in defensive oleoresin formation in conifers in response to insect attack or other injury. Involved in monoterpene (C10) olefins biosynthesis.
